Ligand: balamapimod
Type: synthetic organic

Targets:
- Raf-1 proto-oncogene, serine/threonine kinase [RAF1] (inhibitor, inhibition; pIC50 6.9; human)
- SRC proto-oncogene, non-receptor tyrosine kinase [SRC] (inhibitor, inhibition; pIC50 6.6; human)